Operon: S319 to yhcT operon
Species: Bacillus subtilis 168
Database: SubtiWiki

Genes in order:
1. S319 (new_996597_997083_c): 5'UTR of yhcT
2. yhcT (BSU_09210): putative sporulation-specific pseudouridylate synthase
